MNXR167624: reaction in the MetaNetX namespace

Reaction: (2E,23Z,26Z,29Z,32Z)-octatriacontapentaenoyl-CoA (MNXM145984) + H2O (WATER) = (3R)-hydroxy-(23Z,26Z,29Z,32Z)-octatriacontatetraenoyl-CoA (MNXM146008)
Mass and charge balanced.
Compounds:
- (2E,23Z,26Z,29Z,32Z)-octatriacontapentaenoyl-CoA (MNXM145984; chebi:76441), C59H96N7O17P3S, charge -4, SMILES CCCCC/C=C\C/C=C\C/C=C\C/C=C\CCCCCCCCCCCCCCCCCCC/C=C/C(=O)SCCNC(=O)CCNC(=O)[C@H](O)C(C)(C)COP(=O)([O-])OP(=O)([O-])OC[C@H]1O[C@@H](N2C=NC3=C2N=CN=C3N)[C@H](O)[C@@H]1OP(=O)([O-])[O-]
- H2O (WATER; mnx:WATER), H2O, charge 0, SMILES [H]O[H]
- (3R)-hydroxy-(23Z,26Z,29Z,32Z)-octatriacontatetraenoyl-CoA (MNXM146008; chebi:76440), C59H98N7O18P3S, charge -4, SMILES CCCCC/C=C\C/C=C\C/C=C\C/C=C\CCCCCCCCCCCCCCCCCCC[C@@H](O)CC(=O)SCCNC(=O)CCNC(=O)[C@H](O)C(C)(C)COP(=O)([O-])OP(=O)([O-])OC[C@H]1O[C@@H](N2C=NC3=C2N=CN=C3N)[C@H](O)[C@@H]1OP(=O)([O-])[O-]

The same reaction in each source database:
- Rhea 39423: (3R)-hydroxy-(23Z,26Z,29Z,32Z)-octatriacontatetraenoyl-CoA = (2E,23Z,26Z,29Z,32Z)-octatriacontapentaenoyl-CoA + H2O
